A biochemical reaction

[Equation]
(+)-Secoisolariciresinol + NADP+ <=> (-)-Lariciresinol + NADPH + H+

[Compounds]
  NADPH (C00005, C21H30N7O17P3)
  NADP+ (C00006, C21H29N7O17P3)
  H+ (C00080, H)
  (-)-Lariciresinol (C20454, C20H24O6)
  (+)-Secoisolariciresinol (C20456, C20H26O6)

[Substrate-product pairs]
  NADPH / NADP+ (RC00001)
  (-)-Lariciresinol / (+)-Secoisolariciresinol (RC03088)

[Pathways]
  Biosynthesis of various plant secondary metabolites (map00999)
  Biosynthesis of secondary metabolites (map01110)

This reaction is (+)-secoisolariciresinol:NADPH+ oxidoreductase.
KEGG reaction R10228

[Enzymes]
  (-)-lariciresinol reductase (EC 1.23.1.4)

[Orthologs]
  pinoresinol/lariciresinol reductase (PLR, K21568): Arabidopsis PRR1, PRR2

[Comment]
  possibly intermediate (quinone methide)

[Cross-references]
  RHEA: 34434
